Organism: Yersinia pestis bv. Antiqua (strain Antiqua)

Member: Anhydro-N-acetylmuramic acid kinase, gene anmK (YPA_1718), UniProt Q1C788, EC 2.7.1.170
  1,6-anhydro-N-acetyl-beta-muramate + ATP + H2O = N-acetyl-D-muramate 6-phosphate + ADP + H(+) [RHEA:24952]
  Evidence for the pathway: by sequence model
Member: N-acetylmuramic acid 6-phosphate etherase, gene murQ (YPA_2364), UniProt Q1C5E3, EC 4.2.1.126
  N-acetyl-D-muramate 6-phosphate + H2O = N-acetyl-D-glucosamine 6-phosphate + (R)-lactate [RHEA:26410]
  Evidence for the pathway: by sequence model
Member: N-acetyl-D-glucosamine kinase, gene nagK (YPA_1896), UniProt Q1C6R0, EC 2.7.1.59
  N-acetyl-D-glucosamine + ATP = N-acetyl-D-glucosamine 6-phosphate + ADP + H(+) [RHEA:17417]

Pathway: peptidoglycan recycling (cell wall biogenesis) in Yersinia pestis bv. Antiqua (strain Antiqua).
